MNXR118627: tRNA(Ile)(2)-agmatinylcytidine synthase

Reaction: a cytidine34 in tRNAIle2 + agmatine + ATP + H2O = an agmatinylcytidine34 in tRNAIle2 + 3 H(+) + AMP + 2 phosphate
Mass and charge balanced.
EC numbers: 6.3.4.22 (tRNA(Ile)(2)-agmatinylcytidine synthase)

The same reaction in each source database:
- MetaCyc RXN-14344: a cytidine34 in tRNAIle2 + agmatine + ATP + H2O => an agmatinylcytidine34 in tRNAIle2 + AMP + 2 phosphate + 3 H+
